superpathway of L-aspartate and L-asparagine biosynthesis

Organism: Escherichia coli K-12 MG1655
Source: EcoCyc 27.1

Identifier: ASPASN-PWY
Synonyms: Interconversion of L-aspartate and L-asparagine
Pathway class: Individual Amino Acids Biosynthesis
Sub-pathways: L-asparagine biosynthesis II; L-aspartate biosynthesis; L-glutamate degradation II

Summary:
Aspartate undergoes a number of reactions that are not in any linear order. One reaction converts the TCA intermediate fumarate to aspartate. Another reaction irreversibly converts aspartate to asparagine. A third reaction facilitates reversible interconversion of aspartate and asparargine. In E. coli aspartate participates in at least two metabolic processes: the regeneration of oxaloacetate as amino-acceptor for enabling growth on glutamate, and the formation of fumarate and succinate during anaerobic growth on glucose. [PMID 6088667, 2853974]

In addition to its role in synthesis of asparagine, aspartate serves as a precursor in synthesis of lysine, methionine and threonine, plus the pyrimidines. Also the intermediate argininosuccinate hydrolyses to give citrulline and aspartate.

Steps:
1. ammonium + fumarate <=> L-aspartate (EC 4.3.1.1; ASPARTASE-RXN)
   enzyme: aspartate ammonia-lyase, encoded by aspA (b4139); cofactors: Mg2+; activated by nitrogen regulatory protein PII-1, L-aspartate, 2-methylaspartate, D-aspartate; inhibited by diethylpyrocarbonate, (R)-malate (competitive), O-phospho-D-serine (competitive), 5,5'-dithio-bis-2-nitrobenzoate, p-hydroxymercuribenzoate, S-2,3-dicarboxyaziridine, 2-amino-3-phosphonopropanoate (competitive), L-aspartate-semialdehyde, 1-propanol, diphosphate, EDTA, citrate; Km hydroxylamine 5000 µM, fumarate 2000 µM, L-aspartate 1800 µM, L-aspartate 4300 µM, L-aspartate 2100 µM, L-aspartate 1000 µM, L-aspartate 1200 µM, ammonium 20000 µM; kcat fumarate 137.2 /s, L-aspartate 145 /s, L-aspartate 0.676667 /s, L-aspartate 183 /s; evidence: experimental, PMID 1106792, 15193, 10995, 13846, 328054, 363374, 339956, 39611, 6755439, 6357281, 3900976, 3289541, 3142474, 2184840, 8119980, 8958105, 5000448, 4914076, 792395, 4888774, 6088667, 3324966, 8047016, 8049238, 7893648, 9169023, 9230046, 9299522, 15857789, 33012071. Note: The enzyme was initially characterized using E. coli B [PMID 13722004, 5000448, 3893216, 3516219, 2853974, 1897995, 8958076], E. coli W [PMID 4584395, 1021, 240429, 773371, 7011387, 7028124, 7041905, 6396297, 3003513, 3900058, 3910645, 2043125, 9928150, 11006127], and other strains [PMID 13903704, 4208512, 373809, 37496, 16345865, 3050975, 1476390, 8476416]. The amino acid sequences of AspA from E. coli B and E. coli W appear to be 100% identical to that of AspA from E. coli K-12.   Amination of fumarate is activated by the presence of L-aspartate [PMID 8113229]. Only the L-aspartate deamination activity of AspA is stimulated by interaction with the nitrogen regulator GlnB in the presence of ATP and 2-oxoglutarate; the fumarate amination activity of AspA is unaffected [PMID 33012071].
[L-aspartate biosynthesis]
2. oxaloacetate + L-glutamate <=> L-aspartate + 2-oxoglutarate (EC 2.6.1.1; ASPAMINOTRANS-RXN)
   enzyme: aspartate transaminase, encoded by aspC (b0928); cofactors: pyridoxal 5'-phosphate; inhibited by maleate (competitive), 2-methylaspartate (allosteric), (S)-4-amino-4,5-dihydro-2-thiophenecarboxylate; evidence: experimental, PMID 11736651, 352693
[L-asparagine biosynthesis II]
3. L-aspartate + ammonium + ATP => H+ + L-asparagine + diphosphate + AMP (EC 6.3.1.1; ASNSYNA-RXN)
   enzyme: L-aspartate:ammonia ligase (AMP-forming), encoded by asnB (b0674); cofactors: Mg2+; Km L-aspartate 530 µM, ammonium 17000 µM; kcat ammonium 0.5 /s, L-aspartate 0.4 /s; evidence: experimental, PMID 7907328, 6102982
   enzyme: asparagine synthetase, encoded by asnA (b3744); cofactors: Mg2+; inhibited by ammonia (competitive), AMP (competitive), L-asparagine (competitive); Km ATP 270 µM; evidence: experimental, PMID 4895361, 4895362, 1369484
4. L-asparagine + H2O => L-aspartate + ammonium (EC 3.5.1.38, 3.5.1.1; ASPARAGHYD-RXN; location: periplasmic space (sensu Gram-negative Bacteria), cytosol)
   enzyme: L-asparaginase, encoded by ansA (b1767); activated by L-asparagine (allosteric); inhibited by 5-diazo-4-oxo-norvaline (competitive), L-2-amino-2-carboxyethane-sulfonamide (competitive), 5-diazo-4-oxo-norvaline, L-asparagine, diacetyl; Km L-asparagine 3500 µM; evidence: experimental, PMID 5339624, 4595199, 17451745. Note: The enzyme exhibits strong positive cooperativity with a Hill coefficient of 2.6. Half maximal velocity is achieved at 1.2 mM L-asparagine [PMID 17451745].
   enzyme: L-asparaginase, encoded by ansB (b2957); inhibited by L-aspartate (competitive), L-asparagine; Km L-asparagine 30 µM, L-glutamine 3950 µM, L-asparagine 15 µM, L-asparagine 2580 µM, β-L-aspartylhydroxamate 35 µM, β-L-aspartylhydroxamate 122 µM, L-glutamine 3500 µM; kcat L-asparagine 59.77 /s, L-glutamine 0.51 /s, β-L-aspartylhydroxamate 29 /s, β-L-aspartylhydroxamate 33 /s, L-asparagine 24 /s, L-asparagine 31 /s; evidence: experimental, PMID 3334241, 4962587, 5339624, 1521538, 1821783, 15477079, 11106175, 25309524, 29101342. Note: Initially, only the enzyme from E. coli B was purified and studied; e.g. [PMID 4895020].  Kinetic data has also been measured for the clinically utilized form of E. coli asparaginase, Elspar. The enzyme shows cooperativity with a Hill coefficient of 1.5 [PMID 26142822].
   enzyme: asparaginase, encoded by iaaA (b0828); Km L-asparagine 22200 µM, L-asparagine 4000 µM; kcat L-asparagine 500.9 /s; evidence: experimental, PMID 11988085, 15265041, 37095066

Genes (7): aspA, aspC, asnB, asnA, ansA, ansB, iaaA
